Organism: Escherichia coli K-12 MG1655
General function: cell division
Specific function: Non-essential cell division protein.

Gene Ontology
Function: cell cycle; cell division; cell division site; cell septum; integral component of membrane; peptidoglycan binding; plasma membrane

Protein: Cell division protein DamX (damX, b3388, UniProt P11557)